MNXR195907: S-adenosyl-L-methionine:16-hydroxytabersonine 16-O-methyltransferase

Reaction: S-adenosyl-L-homocysteine + 16-methoxytabersonine + H(+) = S-adenosyl-L-methionine + 16-hydroxytabersonine
Mass and charge balanced.
Compounds:
- S-adenosyl-L-homocysteine (MNXM1102167; chebi:57856), C14H20N6O5S, charge 0, SMILES NC1=NC=NC2=C1N=CN2[C@@H]1O[C@H](CSCC[C@H]([NH3+])C(=O)[O-])[C@@H](O)[C@H]1O
- 16-methoxytabersonine (MNXM1368846; chebi:58930), C22H27N2O3, charge 1, SMILES CC[C@]12C=CC[NH+]3CC[C@@]4(C5=C(C=C(OC)C=C5)NC4=C(C(=O)OC)C1)[C@@H]32
- H(+) (MNXM1; mnx:PROTON), H, charge 1, SMILES [H+]
- S-adenosyl-L-methionine (MNXM1363767; chebi:59789), C15H23N6O5S, charge 1, SMILES C[S+](CC[C@H]([NH3+])C(=O)[O-])C[C@H]1O[C@@H](N2C=NC3=C2N=CN=C3N)[C@H](O)[C@@H]1O
- 16-hydroxytabersonine (MNXM1371328; chebi:58239), C21H25N2O3, charge 1, SMILES CC[C@]12C=CC[NH+]3CC[C@@]4(C5=C(C=C(O)C=C5)NC4=C(C(=O)OC)C1)[C@@H]32
EC numbers: 2.1.1.94 (tabersonine 16-O-methyltransferase)

The same reaction in each source database:
- KEGG R05885 (S-adenosyl-L-methionine:16-hydroxytabersonine 16-O-methyltransferase): 16-Hydroxytabersonine + S-Adenosyl-L-methionine <=> 16-Methoxytabersonine + S-Adenosyl-L-homocysteine + H+
- MetaCyc 2.1.1.94-RXN: S-adenosyl-L-methionine + 16-hydroxytabersonine => H+ + S-adenosyl-L-homocysteine + 16-methoxytabersonine
- Rhea 20992: 16-hydroxytabersonine + S-adenosyl-L-methionine = 16-methoxytabersonine + S-adenosyl-L-homocysteine + H(+)
